ACTN1 (Homo sapiens): relations recorded in Comparative Toxicogenomics Database
Gene-to-gene relations here were derived automatically, often by joining two papers through a shared chemical. They need not mean that one gene acts on the other.

ACTN1 has its expression controlled by FGF2 [PMID 37664457]; INS [PMID 28628672]; NAT10 [PMID 35877022]; NOG [PMID 27188386]; TGFB1 [PMID 30165855].
ACTN1 has its state changed by ALDH2 [PMID 20043646, 25263579]; APP [PMID 17964426, 20043646]; BGN [PMID 20043646, 35234341]; CP [PMID 12572680, 20043646]; FLOT1 [PMID 22669515, 25895662]; FLOT2 [PMID 22669515, 25895662]; OGA; OTUB1 [PMID 20043646, 35234341]; SLC7A11 [PMID 20043646, 35234341].
ACTN1 is affected by 17beta-estradiol [PMID 30165855, 31614463, 32622090]; 3-isobutyl-1-methyl-7H-xanthine [PMID 28628672]; 4,4'-sulfonyldiphenol [PMID 34186270]; 4-hydroxynon-2-enal; 5-aza-2'-deoxycytidine [PMID 17630775]; Arsenic [PMID 25304211]; Bisphenol B [PMID 34186270]; Selenium [PMID 19244175]; acrolein [PMID 32699268]; alpha-pinene [PMID 32699268]; aristolochic acid A [PMID 33212167]; azoxystrobin [PMID 33512557]; benzo[a]pyrene [PMID 15034205, 19770486, 20064835, 22228805, 26314263, 31255691 and 2 more]; benzo[a]pyrene diol epoxide I [PMID 19150397]; bis(2-ethylhexyl) phthalate [PMID 31163220]; bisphenol A [PMID 28628672, 33376534, 34186270, 35999755, 37567409]; bisphenol F [PMID 34186270]; caffeine [PMID 35688186]; carbamazepine [PMID 25979313]; carmustine [PMID 15980968]; chloropicrin [PMID 26352163]; chromium(6+) [PMID 28596144]; cisplatin [PMID 30871063]; cobalt dichloride [PMID 19320972, 26314263]; copper(II) sulfate [PMID 19549813].
ACTN1 is affected by crocidolite asbestos [PMID 29523930]; cyclosporin A [PMID 22147139, 25562108]; cyproconazole [PMID 26238599]; dexamethasone [PMID 28628672]; diazinon [PMID 22964155]; dicrotophos [PMID 28302478]; dorsomorphin [PMID 27188386]; doxorubicin [PMID 29803840]; entinostat [PMID 27188386]; enzyme inhibitor [PMID 23301498]; indometacin [PMID 28628672]; ivermectin [PMID 32959892]; lead(0) [PMID 31636367]; leflunomide [PMID 28988120]; methylarsonous acid [PMID 20886546]; methylmercury chloride [PMID 23179753, 26272509, 27188386, 28001369]; methylmercury(1+) [PMID 26314263]; ochratoxin A [PMID 26314263]; ozone [PMID 32699268]; paracetamol [PMID 21420995, 29067470, 29246445]; phenylmercury acetate [PMID 26272509, 27188386]; picoxystrobin [PMID 33512557]; potassium dichromate [PMID 23718831]; progesterone [PMID 18037150]; quercitrin [PMID 25193878].
ACTN1 is affected by rotenone [PMID 33512557]; silicon dioxide [PMID 25895662]; sulindac sulfide [PMID 16184548]; tert-butyl hydroperoxide [PMID 15336504]; thapsigargin [PMID 22378314]; titanium dioxide [PMID 30910687]; triadimefon [PMID 26238599]; tributylstannane [PMID 26314263]; valproic acid [PMID 23179753, 29154799]; volatile organic compound [PMID 32699268]; zoledronic acid [PMID 28871336].